MNXR196093: hydroxycinnamoyl-CoA:anthocyanidin 3,5-diglucoside 5-O-glucoside-6'''-O-hydroxycinnamoyltransferase

Reaction: Delphinidin 3-glucoside 5-caffoyl-glucoside (MNXM1363758) + CoA (MNXM727276) = (E)-caffeoyl-CoA (MNXM1369521) + delphinidin 3,5-bis-O-beta-D-glucoside (MNXM1371155) + H(+) (MNXM1)
Mass and charge balanced.
Compounds:
- Delphinidin 3-glucoside 5-caffoyl-glucoside (MNXM1363758; chebi:80440), C36H37O20, charge 1, SMILES O=C(/C=C/C1=CC(O)=C(O)C=C1)OC[C@H]1O[C@@H](OC2=C3C=C(O[C@@H]4O[C@H](CO)[C@@H](O)[C@H](O)[C@H]4O)C(C4=CC(O)=C(O)C(O)=C4)=[O+]C3=CC(O)=C2)[C@H](O)[C@@H](O)[C@@H]1O
- CoA (MNXM727276; chebi:57287), C21H32N7O16P3S, charge -4, SMILES CC(C)(COP(=O)([O-])OP(=O)([O-])OC[C@H]1O[C@@H](N2C=NC3=C2N=CN=C3N)[C@H](O)[C@@H]1OP(=O)([O-])[O-])[C@@H](O)C(=O)NCCC(=O)NCCS
- (E)-caffeoyl-CoA (MNXM1369521; chebi:87136), C30H38N7O19P3S, charge -4, SMILES CC(C)(COP(=O)([O-])OP(=O)([O-])OC[C@H]1O[C@@H](N2C=NC3=C2N=CN=C3N)[C@H](O)[C@@H]1OP(=O)([O-])[O-])[C@@H](O)C(=O)NCCC(=O)NCCSC(=O)/C=C/C1=CC=C(O)C(O)=C1
- delphinidin 3,5-bis-O-beta-D-glucoside (MNXM1371155; chebi:77838), C27H30O17, charge 0, SMILES [O-]C1=CC(O[C@@H]2O[C@H](CO)[C@@H](O)[C@H](O)[C@H]2O)=C2C=C(O[C@@H]3O[C@H](CO)[C@@H](O)[C@H](O)[C@H]3O)C(C3=CC(O)=C(O)C(O)=C3)=[O+]C2=C1
- H(+) (MNXM1; mnx:PROTON), H, charge 1, SMILES [H+]
EC numbers: 2.3.1.153 (anthocyanin 5-(6'''-hydroxycinnamoyltransferase))

The same reaction in each source database:
- KEGG R07944 (hydroxycinnamoyl-CoA:anthocyanidin 3,5-diglucoside 5-O-glucoside-6'''-O-hydroxycinnamoyltransferase): Delphinidin 3,5-diglucoside + Caffeoyl-CoA <=> Delphinidin 3-glucoside 5-caffoyl-glucoside + CoA
- MetaCyc RXN-8233: delphinidin 3,5-di-O-beta-D-glucoside + (E)-caffeoyl-CoA => delphinidin 3-O-glucosyl-5-O-caffeoylglucoside + coenzyme A
